RHEA:85839: 3,4-dihydroxybenzoate + UDP-alpha-D-glucose = 3-(beta-D-glucosyloxy)-4-hydroxybenzoate + UDP + H(+)

Participants:
- 3,4-dihydroxybenzoate: CHEBI:36241; formula C7H5O4, charge -1; SMILES O=C([O-])c1ccc(O)c(O)c1
- UDP-alpha-D-glucose [UDP-α-D-glucose(2−)]: CHEBI:58885; formula C15H22N2O17P2, charge -2; SMILES O=c1ccn([C@@H]2O[C@H](COP(=O)([O-])OP(=O)([O-])O[C@H]3O[C@H](CO)[C@@H](O)[C@H](O)[C@H]3O)[C@@H](O)[C@H]2O)c(=O)[nH]1
- 3-(beta-D-glucosyloxy)-4-hydroxybenzoate [3-(β-D-glucosyloxy)-4-hydroxybenzoate]: CHEBI:234608; formula C13H15O9, charge -1; SMILES O=C([O-])c1ccc(O)c(O[C@@H]2O[C@H](CO)[C@@H](O)[C@H](O)[C@H]2O)c1
- UDP [UDP(3−)]: CHEBI:58223; formula C9H11N2O12P2, charge -3; SMILES O=c1ccn([C@@H]2O[C@H](COP(=O)([O-])OP(=O)([O-])[O-])[C@@H](O)[C@H]2O)c(=O)[nH]1
- H(+) [hydron]: CHEBI:15378; formula H, charge 1; SMILES [H+]
Reaction SMILES (left to right): O=C([O-])C1=CC(O)=C(O)C=C1.O=C1C=CN([C@@H]2O[C@H](COP(=O)([O-])OP(=O)([O-])O[C@H]3O[C@H](CO)[C@@H](O)[C@H](O)[C@H]3O)[C@@H](O)[C@H]2O)C(=O)N1>>O=C([O-])C1=CC=C(O)C(O[C@@H]2O[C@H](CO)[C@@H](O)[C@H](O)[C@H]2O)=C1.O=C1C=CN([C@@H]2O[C@H](COP(=O)([O-])OP(=O)([O-])[O-])[C@@H](O)[C@H]2O)C(=O)N1.[H+]
Status: approved, chemically balanced.

Literature: PMID:11641410
